# 2,2'-Dihydroxybiphenyl
KEGG compound C03209

## Properties
* Formula: C12H10O2
* Exact mass: 186.0681
* Mol weight: 186.21

## Cross-references
* CAS: 4225-26-7
* PubChem: 6084
* PDB-CCD: 5VL[PDBj]
* NIKKAJI: J102.752B
